MNXR192946: reaction in the MetaNetX namespace

Reaction: patellamide A precursor peptide containing azoline residues + H2O = patellamide A precursor peptide lacking leader peptide + C-terminal proteinogenic amino-acid residue
Mass and charge balanced.
Compounds:
- patellamide A precursor peptide containing azoline residues (MNXM1134066; metacycM:CPD-22791), C39H58N10O8S2*4, charge 0, SMILES [*]N[C@@H]([*])C(=O)N[C@H](C1=N[C@H](C(=O)N[C@H](C2=N[C@H](C(=O)N[C@H](C3=N[C@H](C(=O)N[C@H](C4=N[C@H](C(=O)N[C@@H]([*])C([*])=O)CS4)C(C)C)CO3)[C@@H](C)CC)CS2)C(C)C)[C@@H](C)O1)[C@@H](C)CC
- H2O (WATER; mnx:WATER), H2O, charge 0, SMILES [H]O[H]
- patellamide A precursor peptide lacking leader peptide (MNXM1134067; metacycM:CPD-22793), C37H58N9O7S2*2, charge 1, SMILES [*]C(=O)[C@H]([*])NC(=O)[C@@H]1CSC([C@@H](NC(=O)[C@@H]2COC([C@@H](NC(=O)[C@@H]3CSC([C@@H](NC(=O)[C@H]4N=C([C@@H]([NH3+])[C@@H](C)CC)O[C@@H]4C)C(C)C)=N3)[C@@H](C)CC)=N2)C(C)C)=N1
- C-terminal proteinogenic amino-acid residue (MNXM729060; chebi:90782), C2H2NO2*2, charge -1, SMILES [*]N[C@@H]([*])C(=O)[O-]

The same reaction in each source database:
- MetaCyc RXN-21193: patellamide A precursor peptide containing azoline residues + H2O => patellamide A precursor peptide lacking leader peptide + a peptide
